Organism: Mus musculus

Ligands in cell-cell communication lists:
Btc (Probetacellulin): listed by Baccin 2020, Cain 2020, CellChatDB v2, CellTalkDB, ConnectomeDB2025, NicheNet v1, OmniPath ligrecextra, Skelly 2018, Yuzwa 2016; EGF signalling; secreted signaling; KEGG: mmu04012; inferred from the human pair; stimulation; GrowthFactor; secreted ligand; curators' verdict: not expressed; PMID 24440602, 11254912, 10214951, 8570211, 10209155, 22232668, 23331499, 16829981
Hbegf (Proheparin-binding EGF-like growth factor): listed by Baccin 2020, Cain 2020, CellChatDB v2, CellTalkDB, ConnectomeDB2025, NicheNet v1, OmniPath ligrecextra, Skelly 2018, Yuzwa 2016; EGF signalling; secreted signaling; KEGG: mmu04012; inferred from the human pair; stimulation; GrowthFactor; secreted ligand; curators' verdict: not expressed; PMID 9135143, 16508205, 12621152, 1840698, 10209155, 23331499
Nrg3 (Pro-neuregulin-3, membrane-bound isoform): listed by Baccin 2020, Cain 2020, CellChatDB v2, CellTalkDB, ConnectomeDB2025, NicheNet v1, OmniPath ligrecextra, Skelly 2018, Yuzwa 2016; NRG signalling; secreted signaling; KEGG: mmu04012; inferred from the human pair; stimulation; GrowthFactor; secreted ligand; curators' verdict: not expressed; PMID 17432114, 9275162, 9772300, 23331499, 14967450, 18988627, 7477375
Nrg4 (Pro-neuregulin-4, membrane-bound isoform): listed by Baccin 2020, Cain 2020, CellChatDB v2, CellTalkDB, ConnectomeDB2025, NicheNet v1, OmniPath ligrecextra, Skelly 2018, Yuzwa 2016; NRG signalling; secreted signaling; KEGG: mmu04012; inferred from the human pair; stimulation; GrowthFactor; secreted ligand; curators' verdict: not expressed; PMID 17432114, 10348342, 23331499, 14967450, 7477375, 18988627
Tgfa (Protransforming growth factor alpha): listed by Baccin 2020, Cain 2020, CellTalkDB, ConnectomeDB2025, LIANA mouse consensus, NicheNet v1, OmniPath ligrecextra, Skelly 2018, Yuzwa 2016; inferred from the human pair; predicted; GrowthFactor; secreted ligand; curators' verdict: not expressed; PMID 24269963, 10918572
Egf (Pro-epidermal growth factor): listed by Baccin 2020, Cain 2020, CellTalkDB, ConnectomeDB2025, LIANA mouse consensus, NicheNet v1, OmniPath ligrecextra, Skelly 2018; inferred from the human pair; predicted; GrowthFactor; membrane ligand; curators' verdict: not expressed; PMID 22787683, 9305636
Ereg (Proepiregulin): listed by Baccin 2020, Cain 2020, CellChatDB v2, ConnectomeDB2025, NicheNet v1, OmniPath ligrecextra, Skelly 2018, Yuzwa 2016; EGF signalling; secreted signaling; KEGG: mmu04012; inferred from the human pair; stimulation; GrowthFactor; secreted ligand; curators' verdict: not expressed; PMID 9419975, 22891299, 16829981
Nrg1 (Pro-neuregulin-1, membrane-bound isoform): listed by Baccin 2020, Cain 2020, CellChatDB v2, CellTalkDB, ConnectomeDB2025, NicheNet v1, Skelly 2018, Yuzwa 2016; NRG signalling; secreted signaling; KEGG: mmu04012; inferred from the human pair; secreted ligand; curators' verdict: not expressed; PMID 19632177, 16978839, 17432114, 10348342, 10537356, 10995872, 22891299, 8062828, 9565587, 7721889
Nrg2 (Pro-neuregulin-2, membrane-bound isoform): listed by Baccin 2020, Cain 2020, CellChatDB v2, CellTalkDB, ConnectomeDB2025, NicheNet v1, Skelly 2018, Yuzwa 2016; NRG signalling; secreted signaling; KEGG: mmu04012; inferred from the human pair; secreted ligand; curators' verdict: not expressed; PMID 9168115, 17432114, 9168114
Adam17 (Disintegrin and metalloproteinase domain-containing protein 17): listed by Baccin 2020, Cain 2020, CellTalkDB, LIANA mouse consensus, NicheNet v1, OmniPath ligrecextra, Skelly 2018; predicted; stimulation; secreted ligand; curators' verdict: not expressed; PMID 10744726, 9685416, 15534001, 17486069, 15746097, 26554003
Dcn (Decorin): listed by Baccin 2020, Cain 2020, ConnectomeDB2025, LIANA mouse consensus, OmniPath ligrecextra, Skelly 2018; inferred from the human pair; ecm ligand; curators' verdict: not expressed; PMID 10942781
Ccn2 (CCN family member 2): listed by Cain 2020, OmniPath ligrecextra, Skelly 2018, Yuzwa 2016; PMID 12297288
Mmp7 (Matrilysin): listed by Baccin 2020, Cain 2020, LIANA mouse consensus, Skelly 2018; ecm ligand; curators' verdict: not expressed
Ctgf: listed by Baccin 2020, NicheNet v1; predicted; GrowthFactor; secreted ligand; curators' verdict: not expressed; PMID 12297288
A0A140LIG9: listed by OmniPath ligrecextra; stimulation; PMID 9275162, 9168115, 22699492, 8062828, 10348342, 10537356, 7721889, 10214951, 10970856, 14967450, 9565587, 25052836, 23331499
Areg (Amphiregulin): listed by CellTalkDB; PMID 8702723
D3YZR2: listed by OmniPath ligrecextra; stimulation; PMID 9168115, 7477375, 9168114, 23331499, 14967450, 15358134
Epgn (Epigen): listed by NicheNet v1; predicted
Pik3cb (Phosphatidylinositol 4,5-bisphosphate 3-kinase catalytic subunit beta isoform): listed by NicheNet v1; predicted
Prl (Prolactin): listed by NicheNet v1; predicted
Psen1 (Presenilin-1): listed by CellTalkDB; PMID 15746097
Q3UN27: listed by OmniPath ligrecextra; PMID 17638887
S100a4 (Protein S100-A4): listed by ConnectomeDB2025; inferred from the human pair; PMID 30083275
Tro: listed by NicheNet v1; predicted

Receptor: Erbb4
Protein name: Receptor tyrosine-protein kinase erbB-4